Caption: (1). An increase in cytoplasmic calcium concentration triggers the transfer of calcium from the endoplasmic reticulum or ribosome-associated vesicles (RAV) to the mitochondria via mitochondrion-associated membranes (MAMs). (2). Calcium overload in the mitochondrial matrix leads to the formation of CaP granules. This sustained condition activates mitophagy, which results in the formation of an autophagosome. (3). Multivesicular bodies release bilayered vesicles containing calcium associated with organic species directly into the extrapallial space by exocytosis or, alternatively, direct them to the autophagic pathway. (4). Lysosomes release their acidic hydrolases into the autophagosome, forming an autophagolysosome where organelle digestion occurs. Due to the acidic environment of the autophagolysosome (pH ~5), CaP granules may dissolve into ions or smaller particles. Once released into the extrapallial space, these products could contribute to the mineralization process
Paper: Calcium trafficking in the mussel Mytilus galloprovincialis suggests conserved biomineralization pathways. Ernesto Ruiz-Villaespesa, et al. Commun Biol. 2026;9(NA). PMC13269901, F5
Pathway figure: Proposed schematic model of intracellular calcium trafficking in mantle cells
